Organism: Homo sapiens
Source: UniProt keyword, keyword

Members (140):
ACP1, CDC14A, CDC14B, CDC14C, CDC25A, CDC25B, CDC25C, CDKN3, CTDNEP1, CTDP1, CTDSP1, CTDSP2, CTDSPL, CTDSPL2, DNAJC6, DUSP1, DUSP10, DUSP11, DUSP12, DUSP13A, DUSP13B, DUSP14, DUSP15, DUSP16, DUSP18, DUSP19, DUSP2, DUSP21, DUSP22, DUSP23, DUSP26, DUSP28, DUSP29, DUSP3, DUSP4, DUSP5, DUSP6, DUSP7, DUSP8, DUSP9, EPM2A, EYA1, EYA2, EYA3, EYA4, ILKAP, MDP1, MTM1, PDP1, PDP2
PGP, PHLPP1, PHLPP2, PHPT1, PPEF1, PPEF2, PPM1A, PPM1B, PPM1D, PPM1E, PPM1F, PPM1G, PPM1H, PPM1J, PPM1K, PPM1L, PPM1M, PPM1N, PPP1CA, PPP1CB, PPP1CC, PPP2CA, PPP2CB, PPP3CA, PPP3CB, PPP3CC, PPP4C, PPP5C, PPP6C, PPTC7, PTEN, PTP4A1, PTP4A2, PTP4A3, PTPDC1, PTPMT1, PTPN1, PTPN11, PTPN12, PTPN13, PTPN14, PTPN18, PTPN2, PTPN20, PTPN21, PTPN22, PTPN23, PTPN3, PTPN4, PTPN5
PTPN6, PTPN7, PTPN9, PTPRA, PTPRB, PTPRC, PTPRD, PTPRE, PTPRF, PTPRG, PTPRH, PTPRJ, PTPRK, PTPRM, PTPRN2, PTPRO, PTPRQ, PTPRR, PTPRS, PTPRT, PTPRU, PTPRZ1, RNGTT, RPAP2, SSH1, SSH2, SSH3, SSU72, SSU72L1, SSU72L2, SSU72L3, SSU72L4, SSU72L5, SSU72L6, TNS1, TNS2, TNS3, TPTE, UBASH3B, UBLCP1

Category: Protein phosphatase